Organism: Aspergillus fischeri (strain ATCC 1020 / DSM 3700 / CBS 544.65 / FGSC A1164 / JCM 1740 / NRRL 181 / WB 181) (Neosartorya fischeri)

Member: Sesterfisheric acid synthase, gene NfP450, UniProt A1DN29, EC 1.-.-.-
  sesterfisherol + 3 reduced [NADPH--hemoprotein reductase] + 3 O2 => sesterfisherate + 3 oxidized [NADPH--hemoprotein reductase] + 4 H2O + 4 H(+) [RHEA:78407] PMID:26332841
  Cofactors: heme
  Location: Membrane; Single-pass membrane protein
  Function: Cytochrome P450 monooxygenase; part of the gene cluster that mediates the biosynthesis of sesterfisheric acid (PubMed:26332841). The bifunctional terpene synthase NfSS converts DMAPP and IPP, and also GGPP, into sesterfisherol (PubMed:26332841, PubMed:29410538). The C-terminal prenyltransferase (PT) domain of NfSS catalyzes formation of GFPP, whereas the N-terminal terpene cyclase (TC) domain catalyzes the cyclization of GFPP to sesterfisherol (PubMed:26332841, PubMed:29410538). The cytochrome P450 monooxygenase NfP450 then catalyzes oxidative modifications of sesterfisherol into sesterfisheric acid (PubMed:26332841).
  Evidence for the pathway: experimental (PMID:26332841)
Member: Sesterfisherol synthase, gene NfSS, UniProt A1DN30, EC 4.2.3.176, 2.5.1.29, 2.5.1.81
  isopentenyl diphosphate + (2E,6E)-farnesyl diphosphate => (2E,6E,10E)-geranylgeranyl diphosphate + diphosphate [RHEA:17653] PMID:26332841
  isopentenyl diphosphate + (2E,6E,10E)-geranylgeranyl diphosphate => (2E,6E,10E,14E)-geranylfarnesyl diphosphate + diphosphate [RHEA:25694] PMID:26332841
  (2E,6E,10E,14E)-geranylfarnesyl diphosphate + H2O => sesterfisherol + diphosphate [RHEA:54068] PMID:26332841, PMID:29410538
  Cofactors: Mg(2+)
  Evidence for the pathway: experimental (PMID:26332841)

Pathway: terpenoid biosynthesis (secondary metabolite biosynthesis) in Aspergillus fischeri (strain ATCC 1020 / DSM 3700 / CBS 544.65 / FGSC A1164 / JCM 1740 / NRRL 181 / WB 181) (Neosartorya fischeri).
